Cytochrome b (gene CYTB, UniProt B1NZM3, BMDBP01476)

Organism: Bos taurus
Type: enzyme
General function: Energy production and conversion
Specific function: Component of the ubiquinol-cytochrome c reductase complex (complex III or cytochrome b-c1 complex) that is part of the mitochondrial respiratory chain. The b-c1 complex mediates electron transfer from ubiquinol to cytochrome c. Contributes to the generation of a proton gradient across the mitochondrial membrane that is then used for ATP synthesis.

Associated metabolites
Iron; Heme